Vitamin E
Gallus gallus, Comparative Toxicogenomics Database, MeSH D014810

Interactions in context:
- Vitamin E promotes the reaction [alliin results in decreased activity of FGF2 protein] (PMID 16351512)
